p2rx4b (ZFIN:ZDB-GENE-030319-4)
Organism: Danio rerio
Type: Gene Ontology causal activity model

Annotated activities:
- p2rx4b has extracellularly ATP-gated monoatomic cation channel activity [direct assay: PMID 14580944]
- p2rx4b acts causally upstream of or within monoatomic cation transport [direct assay: PMID 14580944]